Curated chemical-gene interactions, Comparative Toxicogenomics Database
Organism: organism not stated

Interactions in context:
- the compound binds to and results in increased activity of CHRM2 protein (PMID 18603373)

Compound: arecaidine esters (MeSH C015000)
